# Minaprine
KEGG drug group DG00954

Class
  Neuropsychiatric agent
  DG01568  MAO inhibitor
  DG01558  Monoamine oxidase A inhibitor
  Metabolizing enzyme substrate
  DG01644  CYP2D6 substrate

Members
  D05039  Minaprine (USAN/INN)
  D05040  Minaprine hydrochloride (USAN)

Comment
  ATC code: N06AX07
